androstane-3,17-dione
Mus musculus, Comparative Toxicogenomics Database, MeSH C006576

Interactions in context:
- AKR1D1 protein alternative form results in increased chemical synthesis of androstane-3,17-dione (PMID 30928400)
- AKR1D1 protein alternative form results in increased metabolism of androstane-3,17-dione (PMID 30928400)
- [AKR1D1 protein alternative form results in increased metabolism of androstane-3,17-dione] which results in increased chemical synthesis of Etiocholanolone (PMID 30928400)
- [AKR1D1 protein alternative form results in increased reduction of Androstenedione] which results in increased chemical synthesis of androstane-3,17-dione (PMID 30928400)
- AKR1D1 protein results in increased chemical synthesis of androstane-3,17-dione (PMID 30928400)
- AKR1D1 protein results in increased metabolism of androstane-3,17-dione (PMID 30928400)
- [AKR1D1 protein results in increased metabolism of androstane-3,17-dione] which results in increased chemical synthesis of Etiocholanolone (PMID 30928400)
- [AKR1D1 protein results in increased reduction of Androstenedione] which results in increased chemical synthesis of androstane-3,17-dione (PMID 30928400)
